CHMP3 (Homo sapiens): relations recorded in Comparative Toxicogenomics Database
Pathway Commons computed the links between genes from records about chemicals. Many just mean that two genes share a chemical or a treatment in the cited papers.

CHMP3 has its expression controlled by ESR2 [PMID 20884965]; NOG [PMID 27188386].
CHMP3 has its state changed by ABCB1 [PMID 25728017, 28903495]; ALAD [PMID 16341691, 19515364, 20510440, 28903495, 30025905, 30081045]; ALDH2 [PMID 28212632, 28903495]; BACH1 [PMID 28903495, 36096218]; GCLM [PMID 25728017, 28903495]; GSTT1 [PMID 25728017, 28903495]; HECTD4 [PMID 28212632, 28903495]; MT2A [PMID 22005883, 28903495]; MYL2 [PMID 28212632, 28903495]; SLC11A2 [PMID 25483413, 28903495]; SLC4A7 [PMID 17687451, 28903495]; STIM1 [PMID 24953315, 28903495]; TRPC1 [PMID 24953315, 28903495]; VDR [PMID 19515364, 20692022, 23433214, 28903495].
CHMP3 is affected by 4,4'-sulfonyldiphenol [PMID 31601247]; FR900359 [PMID 37730182]; Resveratrol [PMID 23557933]; benzo[a]pyrene [PMID 30157460]; bisphenol A [PMID 31601247]; carbamazepine [PMID 25979313]; cisplatin [PMID 27392435]; coumestrol [PMID 19167446]; dorsomorphin [PMID 27188386]; doxorubicin [PMID 29803840]; ethyl methanesulfonate [PMID 23649840]; formaldehyde [PMID 23649840]; genistein [PMID 20884965]; lead(0) [PMID 28903495]; menadione [PMID 20044591]; methyl methanesulfonate [PMID 23649840]; perfluorononanoic acid [PMID 25812627]; perfluorooctane-1-sulfonic acid [PMID 25812627, 37528559]; phenobarbital [PMID 19159669]; phenylmercury acetate [PMID 26272509, 27188386]; trichostatin A [PMID 26272509, 27188386]; valproic acid [PMID 23179753, 24383497, 25979313, 26272509, 27188386].